IGHG1: innate immunity interactions
Curated in InnateDB. Organism: Homo sapiens.

Complex of 103 interactors (physical association). anti bait coimmunoprecipitation, peripheral blood, PMID 22278372
SETDB2 interacts with IGHG1 (physical association). anti bait coimmunoprecipitation, blood serum, PMID 15174051
ZSCAN20 interacts with IGHG1 (physical association). anti tag coimmunoprecipitation, epithelial cell, embryonic kidney cell line, PMID 26186194